Rosiglitazone (part 2 of 7)
Mus musculus, Comparative Toxicogenomics Database, MeSH D000077154

- NFE2L2 protein affects the reaction [Rosiglitazone results in decreased expression of CD68 mRNA] (PMID 33137425)
- [NFE2L2 protein affects the susceptibility to Rosiglitazone] which affects the expression of CD68 mRNA (PMID 33137425)
- [Dexamethasone co-treated with Rosiglitazone co-treated with 1-Methyl-3-isobutylxanthine co-treated with INS1 protein] results in increased expression of CDC42 mRNA (PMID 16054899)
- [Dexamethasone co-treated with Rosiglitazone co-treated with 1-Methyl-3-isobutylxanthine co-treated with INS1 protein] results in increased expression of CDH13 mRNA (PMID 16054899)
- Tetrachlorodibenzodioxin inhibits the reaction [[Dexamethasone co-treated with Rosiglitazone co-treated with 1-Methyl-3-isobutylxanthine co-treated with INS1 protein] results in increased expression of CDH13 mRNA] (PMID 16054899)
- [Dexamethasone co-treated with Rosiglitazone co-treated with 1-Methyl-3-isobutylxanthine co-treated with INS1 protein] results in increased expression of CDO1 mRNA (PMID 16054899)
- [Tetrachlorodibenzodioxin co-treated with EGF protein] inhibits the reaction [[Dexamethasone co-treated with Rosiglitazone co-treated with 1-Methyl-3-isobutylxanthine co-treated with INS1 protein] results in increased expression of CDO1 mRNA] (PMID 16054899)
- Tetrachlorodibenzodioxin inhibits the reaction [[Dexamethasone co-treated with Rosiglitazone co-treated with 1-Methyl-3-isobutylxanthine co-treated with INS1 protein] results in increased expression of CDO1 mRNA] (PMID 16054899)
- [Dexamethasone co-treated with Rosiglitazone co-treated with 1-Methyl-3-isobutylxanthine co-treated with INS1 protein] results in increased expression of CEBPA mRNA (PMID 16054899)
- [INS protein co-treated with Dexamethasone co-treated with 1-Methyl-3-isobutylxanthine co-treated with Rosiglitazone co-treated with Indomethacin] results in increased expression of CEBPA mRNA (PMID 33412187)
- [INS protein co-treated with Dexamethasone co-treated with 1-Methyl-3-isobutylxanthine co-treated with Rosiglitazone co-treated with Indomethacin] results in increased expression of CEBPA protein (PMID 33412187)
- (+)-JQ1 compound inhibits the reaction [Rosiglitazone promotes the reaction [[INS1 protein co-treated with Dexamethasone co-treated with 1-Methyl-3-isobutylxanthine] results in increased expression of CEBPA mRNA]] (PMID 26972250)
- Rifampin inhibits the reaction [[INS protein co-treated with Dexamethasone co-treated with 1-Methyl-3-isobutylxanthine co-treated with Rosiglitazone co-treated with Indomethacin] results in increased expression of CEBPA mRNA] (PMID 33412187)
- Rifampin inhibits the reaction [[INS protein co-treated with Dexamethasone co-treated with 1-Methyl-3-isobutylxanthine co-treated with Rosiglitazone co-treated with Indomethacin] results in increased expression of CEBPA protein] (PMID 33412187)
- Rosiglitazone affects the reaction [Ivermectin affects the expression of CEBPA mRNA] (PMID 31199990)
- Rosiglitazone promotes the reaction [[Dexamethasone co-treated with INS1 protein co-treated with 1-Methyl-3-isobutylxanthine] results in increased expression of CEBPA mRNA] (PMID 29094436)
- Rosiglitazone promotes the reaction [[INS1 protein co-treated with Dexamethasone co-treated with 1-Methyl-3-isobutylxanthine] results in increased expression of CEBPA mRNA] (PMID 26972250)
- Rosiglitazone promotes the reaction [[INS protein co-treated with Dexamethasone co-treated with 1-Methyl-3-isobutylxanthine] results in increased expression of CEBPA mRNA] (PMID 28595985, 30611848)
- T 0070907 inhibits the reaction [Rosiglitazone results in increased expression of CEBPA mRNA] (PMID 29787037)
- [Tetrachlorodibenzodioxin co-treated with EGF protein] inhibits the reaction [[Dexamethasone co-treated with Rosiglitazone co-treated with 1-Methyl-3-isobutylxanthine co-treated with INS1 protein] results in increased expression of CEBPA mRNA] (PMID 16054899)
- Tetrachlorodibenzodioxin inhibits the reaction [[Dexamethasone co-treated with Rosiglitazone co-treated with 1-Methyl-3-isobutylxanthine co-treated with INS1 protein] results in increased expression of CEBPA mRNA] (PMID 16054899)
- [Dexamethasone co-treated with Rosiglitazone co-treated with 1-Methyl-3-isobutylxanthine co-treated with INS1 protein] results in increased expression of CEBPB mRNA (PMID 16054899)
- [INS protein co-treated with Dexamethasone co-treated with 1-Methyl-3-isobutylxanthine co-treated with Rosiglitazone co-treated with Indomethacin] results in increased expression of CEBPB mRNA (PMID 33412187)
- [INS protein co-treated with Dexamethasone co-treated with 1-Methyl-3-isobutylxanthine co-treated with Rosiglitazone co-treated with Indomethacin] results in increased expression of CEBPB protein (PMID 33412187)
- Rifampin inhibits the reaction [[INS protein co-treated with Dexamethasone co-treated with 1-Methyl-3-isobutylxanthine co-treated with Rosiglitazone co-treated with Indomethacin] results in increased expression of CEBPB mRNA] (PMID 33412187)
- Rifampin inhibits the reaction [[INS protein co-treated with Dexamethasone co-treated with 1-Methyl-3-isobutylxanthine co-treated with Rosiglitazone co-treated with Indomethacin] results in increased expression of CEBPB protein] (PMID 33412187)
- [Dexamethasone co-treated with Rosiglitazone co-treated with 1-Methyl-3-isobutylxanthine co-treated with INS1 protein] results in increased expression of CEBPD mRNA (PMID 16054899)
- [INS protein co-treated with Dexamethasone co-treated with 1-Methyl-3-isobutylxanthine co-treated with Rosiglitazone co-treated with Indomethacin] results in increased expression of CEBPD mRNA (PMID 33412187)
- [INS protein co-treated with Dexamethasone co-treated with 1-Methyl-3-isobutylxanthine co-treated with Rosiglitazone co-treated with Indomethacin] results in increased expression of CEBPD protein (PMID 33412187)
- Rifampin inhibits the reaction [[INS protein co-treated with Dexamethasone co-treated with 1-Methyl-3-isobutylxanthine co-treated with Rosiglitazone co-treated with Indomethacin] results in increased expression of CEBPD mRNA] (PMID 33412187)
- [Dexamethasone co-treated with Rosiglitazone co-treated with 1-Methyl-3-isobutylxanthine co-treated with INS1 protein] results in increased expression of CELF2 mRNA (PMID 16054899)
- [Tetrachlorodibenzodioxin co-treated with EGF protein] inhibits the reaction [[Dexamethasone co-treated with Rosiglitazone co-treated with 1-Methyl-3-isobutylxanthine co-treated with INS1 protein] results in increased expression of CELF2 mRNA] (PMID 16054899)
- Tetrachlorodibenzodioxin inhibits the reaction [[Dexamethasone co-treated with Rosiglitazone co-treated with 1-Methyl-3-isobutylxanthine co-treated with INS1 protein] results in increased expression of CELF2 mRNA] (PMID 16054899)
- [Rosiglitazone co-treated with Dietary Fats co-treated with Dietary Sugars] results in increased expression of CFD mRNA (PMID 28611668)
- Rosiglitazone promotes the reaction [[Dietary Fats co-treated with Dietary Sugars] results in decreased expression of CFD mRNA] (PMID 28611668)
- PPARGC1A affects the reaction [Rosiglitazone results in increased expression of CIDEA mRNA] (PMID 22087241)
- Rosiglitazone affects the reaction [[Dietary Fats co-treated with Dietary Sugars] results in decreased expression of CIDEA mRNA] (PMID 28611668)
- [Rosiglitazone affects the susceptibility to [INS protein co-treated with 1-Methyl-3-isobutylxanthine co-treated with Dexamethasone]] which results in increased expression of CIDEA mRNA (PMID 29288687)
- [Rosiglitazone co-treated with 1-Methyl-3-isobutylxanthine co-treated with Dexamethasone co-treated with INS1 protein] results in increased expression of CIDEA mRNA (PMID 32417366)
- [Rosiglitazone co-treated with Dexamethasone co-treated with 1-Methyl-3-isobutylxanthine co-treated with INS1 protein] results in increased expression of CIDEA mRNA (PMID 34323617)
- [Rosiglitazone co-treated with Dietary Fats co-treated with Dietary Sugars] results in increased expression of CIDEA mRNA (PMID 28611668)
- [Rosiglitazone co-treated with 1-Methyl-3-isobutylxanthine co-treated with Dexamethasone co-treated with INS1 protein] results in increased expression of CIDEC mRNA (PMID 23086663)
- [Rosiglitazone co-treated with Dexamethasone co-treated with 1-Methyl-3-isobutylxanthine co-treated with INS1 protein] results in increased expression of CIDEC mRNA (PMID 34323617)
- [Rosiglitazone co-treated with Dietary Fats co-treated with Dietary Sugars] results in increased expression of CIDEC mRNA (PMID 28611668)
- T 0070907 inhibits the reaction [Rosiglitazone results in increased expression of CIDEC mRNA] (PMID 29787037)
- [Dexamethasone co-treated with Rosiglitazone co-treated with 1-Methyl-3-isobutylxanthine co-treated with INS1 protein] results in decreased expression of CLEC3B mRNA (PMID 16054899)
- EGF protein inhibits the reaction [[Dexamethasone co-treated with Rosiglitazone co-treated with 1-Methyl-3-isobutylxanthine co-treated with INS1 protein] results in decreased expression of CLEC3B mRNA] (PMID 16054899)
- Tetrachlorodibenzodioxin inhibits the reaction [[Dexamethasone co-treated with Rosiglitazone co-treated with 1-Methyl-3-isobutylxanthine co-treated with INS1 protein] results in decreased expression of CLEC3B mRNA] (PMID 16054899)
- [Dexamethasone co-treated with Rosiglitazone co-treated with 1-Methyl-3-isobutylxanthine co-treated with INS1 protein] results in decreased expression of CNN2 mRNA (PMID 16054899)
- [Dexamethasone co-treated with Rosiglitazone co-treated with 1-Methyl-3-isobutylxanthine co-treated with INS1 protein] results in decreased expression of COL11A1 mRNA (PMID 16054899)
- MIR98 mRNA affects the reaction [Rosiglitazone results in decreased expression of COL1A1 mRNA] (PMID 33082140)
- Rosiglitazone inhibits the reaction [Bleomycin results in increased expression of COL1A1 mRNA] (PMID 19147827)
- Rosiglitazone inhibits the reaction [Bleomycin results in increased expression of COL1A2 mRNA] (PMID 19147827)
- Rosiglitazone inhibits the reaction [TGFB1 protein results in increased expression of COL1A2 mRNA] (PMID 30033591)
- MIR98 mRNA affects the reaction [Rosiglitazone results in decreased expression of COL3A1 mRNA] (PMID 33082140)
- [Dexamethasone co-treated with Rosiglitazone co-treated with 1-Methyl-3-isobutylxanthine co-treated with INS1 protein] results in increased expression of COL4A1 mRNA (PMID 16054899)
- [Dexamethasone co-treated with Rosiglitazone co-treated with 1-Methyl-3-isobutylxanthine co-treated with INS1 protein] results in increased expression of COL6A3 mRNA (PMID 16054899)
- Tetrachlorodibenzodioxin inhibits the reaction [[Dexamethasone co-treated with Rosiglitazone co-treated with 1-Methyl-3-isobutylxanthine co-treated with INS1 protein] results in increased expression of COL6A3 mRNA] (PMID 16054899)
- Rosiglitazone inhibits the reaction [[Dietary Fats co-treated with Dietary Sugars] results in decreased expression of COX2 mRNA] (PMID 28611668)
- [Rosiglitazone co-treated with 1-Methyl-3-isobutylxanthine co-treated with Dexamethasone co-treated with INS1 protein] results in increased expression of COX7A mRNA (PMID 32417366)
- [Rosiglitazone co-treated with Dietary Fats co-treated with Dietary Sugars] results in increased expression of COX7A1 mRNA (PMID 28611668)
- PPARGC1A affects the reaction [Rosiglitazone results in increased expression of COX8B mRNA] (PMID 22087241)
- [Rosiglitazone co-treated with Dietary Fats co-treated with Dietary Sugars] results in increased expression of COX8B mRNA (PMID 28611668)
- [Dexamethasone co-treated with Rosiglitazone co-treated with 1-Methyl-3-isobutylxanthine co-treated with INS1 protein] results in decreased expression of CP mRNA (PMID 16054899)
- [Tetrachlorodibenzodioxin co-treated with EGF protein] inhibits the reaction [[Dexamethasone co-treated with Rosiglitazone co-treated with 1-Methyl-3-isobutylxanthine co-treated with INS1 protein] results in decreased expression of CP mRNA] (PMID 16054899)
- Tetrachlorodibenzodioxin inhibits the reaction [[Dexamethasone co-treated with Rosiglitazone co-treated with 1-Methyl-3-isobutylxanthine co-treated with INS1 protein] results in decreased expression of CP mRNA] (PMID 16054899)
- [Rosiglitazone co-treated with Ethanol] results in increased expression of CPT1A mRNA (PMID 20007851)
- disodium (R,R)-5-(2-((2-(3-chlorophenyl)-2-hydroxyethyl)-amino)propyl)-1,3-benzodioxole-2,3-dicarboxylate promotes the reaction [Rosiglitazone results in increased expression of CPT1B mRNA] (PMID 29910772)
- PPARGC1A affects the reaction [Rosiglitazone results in increased expression of CPT1B mRNA] (PMID 22087241)
- [Rosiglitazone co-treated with Dietary Fats co-treated with Dietary Sugars] results in increased expression of CPT1B mRNA (PMID 28611668)
- Rosiglitazone inhibits the reaction [[Dietary Fats co-treated with Dietary Sugars] results in decreased expression of CPT1B mRNA] (PMID 28611668)
- Rosiglitazone inhibits the reaction [Oxygen deficiency results in decreased expression of CPT1B mRNA] (PMID 21113404)
- [Dexamethasone co-treated with Rosiglitazone co-treated with 1-Methyl-3-isobutylxanthine co-treated with INS1 protein] results in decreased expression of CRKL mRNA (PMID 16054899)
- Rosiglitazone inhibits the reaction [Acetaminophen results in increased secretion of CRP protein] (PMID 27866976)
- [Dexamethasone co-treated with Rosiglitazone co-treated with 1-Methyl-3-isobutylxanthine co-treated with INS1 protein] results in decreased expression of CSF1 mRNA (PMID 16054899)
- [Dexamethasone co-treated with Rosiglitazone co-treated with 1-Methyl-3-isobutylxanthine co-treated with INS1 protein] results in increased expression of CX3CL1 mRNA (PMID 16054899)
- Tetrachlorodibenzodioxin promotes the reaction [[Dexamethasone co-treated with Rosiglitazone co-treated with 1-Methyl-3-isobutylxanthine co-treated with INS1 protein] results in increased expression of CX3CL1 mRNA] (PMID 16054899)
- PPARG affects the reaction [Rosiglitazone results in decreased expression of CX3CR1 mRNA] (PMID 19850645)
- [Dexamethasone co-treated with Rosiglitazone co-treated with 1-Methyl-3-isobutylxanthine co-treated with INS1 protein] results in decreased expression of CXCL1 mRNA (PMID 16054899)
- Rosiglitazone inhibits the reaction [Acetaminophen results in increased expression of CXCL1 mRNA] (PMID 27866976)
- [Rosiglitazone results in increased activity of PPARG protein] inhibits the reaction [TNF protein results in increased expression of CXCL1 mRNA] (PMID 19417127)
- [Tetrachlorodibenzodioxin co-treated with EGF protein] inhibits the reaction [[Dexamethasone co-treated with Rosiglitazone co-treated with 1-Methyl-3-isobutylxanthine co-treated with INS1 protein] results in decreased expression of CXCL1 mRNA] (PMID 16054899)
- Tetrachlorodibenzodioxin inhibits the reaction [[Dexamethasone co-treated with Rosiglitazone co-treated with 1-Methyl-3-isobutylxanthine co-treated with INS1 protein] results in decreased expression of CXCL1 mRNA] (PMID 16054899)
- [Dexamethasone co-treated with Rosiglitazone co-treated with 1-Methyl-3-isobutylxanthine co-treated with INS1 protein] results in decreased expression of CXCL12 mRNA (PMID 16054899)
- [Tetrachlorodibenzodioxin co-treated with EGF protein] inhibits the reaction [[Dexamethasone co-treated with Rosiglitazone co-treated with 1-Methyl-3-isobutylxanthine co-treated with INS1 protein] results in decreased expression of CXCL12 mRNA] (PMID 16054899)
- Tetrachlorodibenzodioxin inhibits the reaction [[Dexamethasone co-treated with Rosiglitazone co-treated with 1-Methyl-3-isobutylxanthine co-treated with INS1 protein] results in decreased expression of CXCL12 mRNA] (PMID 16054899)
- [Dexamethasone co-treated with Rosiglitazone co-treated with 1-Methyl-3-isobutylxanthine co-treated with INS1 protein] results in decreased expression of CXCL5 mRNA (PMID 16054899)
- [Tetrachlorodibenzodioxin co-treated with EGF protein] inhibits the reaction [[Dexamethasone co-treated with Rosiglitazone co-treated with 1-Methyl-3-isobutylxanthine co-treated with INS1 protein] results in decreased expression of CXCL5 mRNA] (PMID 16054899)
- Tetrachlorodibenzodioxin inhibits the reaction [[Dexamethasone co-treated with Rosiglitazone co-treated with 1-Methyl-3-isobutylxanthine co-treated with INS1 protein] results in decreased expression of CXCL5 mRNA] (PMID 16054899)
- Rosiglitazone inhibits the reaction [Acetaminophen results in increased expression of CYBB protein] (PMID 27866976)
- [Dexamethasone co-treated with Rosiglitazone co-treated with 1-Methyl-3-isobutylxanthine co-treated with INS1 protein] results in decreased expression of DCN mRNA (PMID 16054899)
- [Dexamethasone co-treated with Rosiglitazone co-treated with 1-Methyl-3-isobutylxanthine co-treated with INS1 protein] results in increased expression of DGAT1 mRNA (PMID 16054899)
- Rosiglitazone inhibits the reaction [Ethanol results in decreased expression of DGAT1 mRNA] (PMID 22173916)
- [Tetrachlorodibenzodioxin co-treated with EGF protein] inhibits the reaction [[Dexamethasone co-treated with Rosiglitazone co-treated with 1-Methyl-3-isobutylxanthine co-treated with INS1 protein] results in increased expression of DGAT1 mRNA] (PMID 16054899)
- Tetrachlorodibenzodioxin inhibits the reaction [[Dexamethasone co-treated with Rosiglitazone co-treated with 1-Methyl-3-isobutylxanthine co-treated with INS1 protein] results in increased expression of DGAT1 mRNA] (PMID 16054899)
- [Rosiglitazone affects the susceptibility to [INS protein co-treated with 1-Methyl-3-isobutylxanthine co-treated with Dexamethasone]] which results in increased expression of DIO2 mRNA (PMID 29288687)
- [Rosiglitazone co-treated with 1-Methyl-3-isobutylxanthine co-treated with Dexamethasone co-treated with INS1 protein] results in increased expression of DIO2 mRNA (PMID 32417366)
- [Dexamethasone co-treated with Rosiglitazone co-treated with 1-Methyl-3-isobutylxanthine co-treated with INS1 protein] results in increased expression of DNAJB9 mRNA (PMID 16054899)
- [Tetrachlorodibenzodioxin co-treated with EGF protein] inhibits the reaction [[Dexamethasone co-treated with Rosiglitazone co-treated with 1-Methyl-3-isobutylxanthine co-treated with INS1 protein] results in increased expression of DNAJB9 mRNA] (PMID 16054899)
- Tetrachlorodibenzodioxin inhibits the reaction [[Dexamethasone co-treated with Rosiglitazone co-treated with 1-Methyl-3-isobutylxanthine co-treated with INS1 protein] results in increased expression of DNAJB9 mRNA] (PMID 16054899)
- [Rosiglitazone affects the susceptibility to [INS protein co-treated with 1-Methyl-3-isobutylxanthine co-treated with Dexamethasone]] which results in decreased expression of DNM1L mRNA (PMID 29288687)
- Rosiglitazone inhibits the reaction [Oxygen deficiency results in increased expression of ECE1 mRNA] (PMID 21926265)
- Rosiglitazone inhibits the reaction [Oxygen deficiency results in increased expression of ECE1 protein] (PMID 21926265)
- [Dexamethasone co-treated with Rosiglitazone co-treated with 1-Methyl-3-isobutylxanthine co-treated with INS1 protein] results in decreased expression of EDN1 mRNA (PMID 16054899)
- MIR98 mRNA affects the reaction [Rosiglitazone results in decreased expression of EDN1 mRNA] (PMID 33082140)
- Rosiglitazone inhibits the reaction [Nicotine results in increased expression of EDN1 mRNA] (PMID 33082140)
- Rosiglitazone inhibits the reaction [Oxygen deficiency results in increased expression of EDN1 mRNA] (PMID 21926265)
- Rosiglitazone inhibits the reaction [Oxygen deficiency results in increased expression of EDN1 protein] (PMID 21926265)
- Rosiglitazone inhibits the reaction [Oxygen deficiency results in increased expression of EDNRA mRNA] (PMID 21926265)
- Rosiglitazone inhibits the reaction [Oxygen deficiency results in increased expression of EDNRA protein] (PMID 21926265)
- Rosiglitazone inhibits the reaction [Oxygen deficiency results in increased expression of EDNRB mRNA] (PMID 21926265)
- Rosiglitazone inhibits the reaction [Oxygen deficiency results in increased expression of EDNRB protein] (PMID 21926265)
- Rosiglitazone promotes the reaction [[PPARG protein binds to EDNRB promoter] which results in increased expression of EDNRB mRNA] (PMID 20516393, 20516393)
- EGF protein inhibits the reaction [[Dexamethasone co-treated with Rosiglitazone co-treated with 1-Methyl-3-isobutylxanthine co-treated with INS1 protein] results in decreased expression of FAS mRNA] (PMID 16054899)
- EGF protein inhibits the reaction [[Dexamethasone co-treated with Rosiglitazone co-treated with 1-Methyl-3-isobutylxanthine co-treated with INS1 protein] results in decreased expression of FGF7 mRNA] (PMID 16054899)
- EGF protein inhibits the reaction [[Dexamethasone co-treated with Rosiglitazone co-treated with 1-Methyl-3-isobutylxanthine co-treated with INS1 protein] results in decreased expression of FZD2 mRNA] (PMID 16054899)
- EGF protein inhibits the reaction [[Dexamethasone co-treated with Rosiglitazone co-treated with 1-Methyl-3-isobutylxanthine co-treated with INS1 protein] results in decreased expression of IIGP1 mRNA] (PMID 16054899)
- EGF protein inhibits the reaction [[Dexamethasone co-treated with Rosiglitazone co-treated with 1-Methyl-3-isobutylxanthine co-treated with INS1 protein] results in decreased expression of KLF5 mRNA] (PMID 16054899)
- EGF protein inhibits the reaction [[Dexamethasone co-treated with Rosiglitazone co-treated with 1-Methyl-3-isobutylxanthine co-treated with INS1 protein] results in decreased expression of MARCKS mRNA] (PMID 16054899)
- EGF protein inhibits the reaction [[Dexamethasone co-treated with Rosiglitazone co-treated with 1-Methyl-3-isobutylxanthine co-treated with INS1 protein] results in decreased expression of PDGFRB mRNA] (PMID 16054899)
- EGF protein inhibits the reaction [[Dexamethasone co-treated with Rosiglitazone co-treated with 1-Methyl-3-isobutylxanthine co-treated with INS1 protein] results in decreased expression of PLTP mRNA] (PMID 16054899)
- EGF protein inhibits the reaction [[Dexamethasone co-treated with Rosiglitazone co-treated with 1-Methyl-3-isobutylxanthine co-treated with INS1 protein] results in decreased expression of TNFRSF11B mRNA] (PMID 16054899)
- EGF protein inhibits the reaction [[Dexamethasone co-treated with Rosiglitazone co-treated with 1-Methyl-3-isobutylxanthine co-treated with INS1 protein] results in increased expression of GPAM mRNA] (PMID 16054899)
- EGF protein inhibits the reaction [[Dexamethasone co-treated with Rosiglitazone co-treated with 1-Methyl-3-isobutylxanthine co-treated with INS1 protein] results in increased expression of HK2 mRNA] (PMID 16054899)
- EGF protein inhibits the reaction [[Dexamethasone co-treated with Rosiglitazone co-treated with 1-Methyl-3-isobutylxanthine co-treated with INS1 protein] results in increased expression of IRS2 mRNA] (PMID 16054899)
- EGF protein inhibits the reaction [[Dexamethasone co-treated with Rosiglitazone co-treated with 1-Methyl-3-isobutylxanthine co-treated with INS1 protein] results in increased expression of MGST1 mRNA] (PMID 16054899)
- EGF protein inhibits the reaction [[Dexamethasone co-treated with Rosiglitazone co-treated with 1-Methyl-3-isobutylxanthine co-treated with INS1 protein] results in increased expression of ORM1 mRNA] (PMID 16054899)
- EGF protein inhibits the reaction [[Dexamethasone co-treated with Rosiglitazone co-treated with 1-Methyl-3-isobutylxanthine co-treated with INS1 protein] results in increased expression of ORM2 mRNA] (PMID 16054899)
- EGF protein inhibits the reaction [[Dexamethasone co-treated with Rosiglitazone co-treated with 1-Methyl-3-isobutylxanthine co-treated with INS1 protein] results in increased expression of ORM3 mRNA] (PMID 16054899)
- EGF protein inhibits the reaction [[Dexamethasone co-treated with Rosiglitazone co-treated with 1-Methyl-3-isobutylxanthine co-treated with INS1 protein] results in increased expression of SCD1 mRNA] (PMID 16054899)
- EGF protein inhibits the reaction [[Dexamethasone co-treated with Rosiglitazone co-treated with 1-Methyl-3-isobutylxanthine co-treated with INS1 protein] results in increased expression of SLC4A4 mRNA] (PMID 16054899)
- EGF protein inhibits the reaction [[Dexamethasone co-treated with Rosiglitazone co-treated with 1-Methyl-3-isobutylxanthine co-treated with INS1 protein] results in increased expression of SREBF1 mRNA] (PMID 16054899)
- EGF protein inhibits the reaction [[Dexamethasone co-treated with Rosiglitazone co-treated with 1-Methyl-3-isobutylxanthine co-treated with INS1 protein] results in increased expression of TEAD4 mRNA] (PMID 16054899)
- EGF protein inhibits the reaction [[Dexamethasone co-treated with Rosiglitazone co-treated with 1-Methyl-3-isobutylxanthine co-treated with INS1 protein] results in increased expression of XDH mRNA] (PMID 16054899)
- [Tetrachlorodibenzodioxin co-treated with EGF protein] inhibits the reaction [[Dexamethasone co-treated with Rosiglitazone co-treated with 1-Methyl-3-isobutylxanthine co-treated with INS1 protein] results in decreased expression of EMP1 mRNA] (PMID 16054899)
- [Tetrachlorodibenzodioxin co-treated with EGF protein] inhibits the reaction [[Dexamethasone co-treated with Rosiglitazone co-treated with 1-Methyl-3-isobutylxanthine co-treated with INS1 protein] results in decreased expression of IFI47 mRNA] (PMID 16054899)
- [Tetrachlorodibenzodioxin co-treated with EGF protein] inhibits the reaction [[Dexamethasone co-treated with Rosiglitazone co-treated with 1-Methyl-3-isobutylxanthine co-treated with INS1 protein] results in decreased expression of IFNAR2 mRNA] (PMID 16054899)
- [Tetrachlorodibenzodioxin co-treated with EGF protein] inhibits the reaction [[Dexamethasone co-treated with Rosiglitazone co-treated with 1-Methyl-3-isobutylxanthine co-treated with INS1 protein] results in decreased expression of KLF4 mRNA] (PMID 16054899)
- [Tetrachlorodibenzodioxin co-treated with EGF protein] inhibits the reaction [[Dexamethasone co-treated with Rosiglitazone co-treated with 1-Methyl-3-isobutylxanthine co-treated with INS1 protein] results in decreased expression of TIMP1 mRNA] (PMID 16054899)
- [Tetrachlorodibenzodioxin co-treated with EGF protein] inhibits the reaction [[Dexamethasone co-treated with Rosiglitazone co-treated with 1-Methyl-3-isobutylxanthine co-treated with INS1 protein] results in increased expression of ENPP2 mRNA] (PMID 16054899)
- [Tetrachlorodibenzodioxin co-treated with EGF protein] inhibits the reaction [[Dexamethasone co-treated with Rosiglitazone co-treated with 1-Methyl-3-isobutylxanthine co-treated with INS1 protein] results in increased expression of EPHX2 mRNA] (PMID 16054899)
- [Tetrachlorodibenzodioxin co-treated with EGF protein] inhibits the reaction [[Dexamethasone co-treated with Rosiglitazone co-treated with 1-Methyl-3-isobutylxanthine co-treated with INS1 protein] results in increased expression of FABP4 mRNA] (PMID 16054899)
